Organism: Photorhabdus laumondii subsp. laumondii (strain DSM 15139 / CIP 105565 / TT01) (Photorhabdus luminescens subsp. laumondii)

Member: N-acetylmuramic acid 6-phosphate etherase, gene murQ (plu0403), UniProt Q7N9D8, EC 4.2.1.126
  N-acetyl-D-muramate 6-phosphate + H2O = N-acetyl-D-glucosamine 6-phosphate + (R)-lactate [RHEA:26410]
  Evidence for the pathway: by sequence model

Pathway: N-acetylmuramate degradation (amino-sugar metabolism) in Photorhabdus laumondii subsp. laumondii (strain DSM 15139 / CIP 105565 / TT01) (Photorhabdus luminescens subsp. laumondii).
